MNXR194294: reaction in the MetaNetX namespace

Reaction: 2 Fe(II)-[cytochrome b5] + NADP(+) = 2 Fe(III)-[cytochrome b5] + NADPH
Not balanced or not checked.
Compounds:
- Fe(II)-[cytochrome b5] (MNXM1090125; rheaG:10438)
- NADP(+) (MNXM5; chebi:58349), C21H25N7O17P3, charge -3, SMILES NC(=O)C1=CC=C[N+]([C@@H]2O[C@H](COP(=O)([O-])OP(=O)([O-])OC[C@H]3O[C@@H](N4C=NC5=C4N=CN=C5N)[C@H](OP(=O)([O-])[O-])[C@@H]3O)[C@@H](O)[C@H]2O)=C1
- Fe(III)-[cytochrome b5] (MNXM1090126; rheaG:10439)
- NADPH (MNXM738702; chebi:57783), C21H26N7O17P3, charge -4, SMILES NC(=O)C1=CN([C@@H]2O[C@H](COP(=O)([O-])OP(=O)([O-])OC[C@H]3O[C@@H](N4C=NC5=C4N=CN=C5N)[C@H](OP(=O)([O-])[O-])[C@@H]3O)[C@@H](O)[C@H]2O)C=CC1

The same reaction in each source database:
- Rhea 64576: 2 Fe(III)-[cytochrome b5] + NADPH = 2 Fe(II)-[cytochrome b5] + NADP(+) + H(+)
